Odorant family 51
Organism: Homo sapiens
Source: GPCRdb, subfamily

Members (24):
- OR51A2, OR51A4, OR51A7, OR51B2, OR51B4, OR51B5, OR51B6, OR51D1, OR51E1, OR51E2, OR51F1, OR51F2, OR51G1, OR51G2, OR51H1, OR51I1, OR51I2, OR51J1, OR51L1, OR51M1, OR51Q1, OR51S1, OR51T1, OR51V1